A pathway in Canis familiaris.

Interactions:
- (MAML1, CREBBP, KAT2A, MAML3 (LOC119863905), KAT2B) leads to (RBPSUHL, RBPJ)
- (RBPSUHL, RBPJ) -- SKIP (INPP5K)
- (DVL3, DVL2, DVL1) inhibits (NOTCH3, NOTCH2, NOTCH4, NOTCH1)
- (NOTCH3, NOTCH2, NOTCH4, NOTCH1) leads to (DTX3, DTX2, DTX3L, DTX1, DTX4 (FAM111A))
- (NOTCH3, NOTCH2, NOTCH4, NOTCH1) leads to NICD + MAPK signaling pathway
- NICD leads to DNA
- DNA leads to (HES5, HES1)
- DNA leads to PTCRA
- (NUMB, NUMBL) inhibits (NOTCH3, NOTCH2, NOTCH4, NOTCH1)
- (DLL3, DLL1, DLL4) leads to (NOTCH3, NOTCH2, NOTCH4, NOTCH1) (promoted by (LFNG, RFNG, MFNG))
- (PSEN2, APH1B, TNFA_CANFA, APH1A, NCSTN, PSN1_CANFA (PSEN1)) leads to (NOTCH3, NOTCH2, NOTCH4, NOTCH1)
- (JAG2, JAG1) inhibits (NOTCH3, NOTCH2, NOTCH4, NOTCH1)
- Q56JJ1_CANFA (ADAM17) leads to (NOTCH3, NOTCH2, NOTCH4, NOTCH1)
- MAPK signaling pathway leads to gene expression (dashed line)

Also drawn, without a connecting line: (HDAC1, NCOR2, KCNJ5, CTBP1, CTBP2, Q6JDK9_CANFA (HDAC2))

Genes and proteins (46): MAML1, PSEN2, APH1B, RBPSUHL, DVL3, DTX3, DLL3, JAG2, HDAC1, JAG1, DTX2, NUMB, LFNG, NCOR2, TNF, PTCRA, DVL2, CREBBP, DTX3L, KAT2A, APH1A, NOTCH3, DTX1, ADAM17, NOTCH2, DLL1, RBPJ, DVL1, DLL4, NUMBL, RFNG, NCSTN, NOTCH4, NOTCH1, KCNJ5, CTBP1, INPP5K, MFNG, HES5, HES1, FAM111A, PSEN1, LOC119863905, CTBP2, KAT2B, HDAC2

This is the pathway: Notch signaling pathway
Canis familiaris pathway, WikiPathways WP1148
This pathway was inferred from Homo sapiens pathway WP268(r29891)] with a 91% conversion rate.
Classified as: Notch signaling pathway

The Notch signaling pathway is an evolutionarily conserved, intercellular signaling mechanism essential for proper embryonic development in all metazoan organisms in the Animal kingdom. The Notch proteins (Notch1-Notch4 in vertebrates) are single-pass receptors that are activated by the Delta (or Delta-like) and Jagged/Serrate families of membrane-bound ligands. They are transported to the plasma membrane as cleaved, but otherwise intact polypeptides.

Diagram labels: Notch Intracellular Domain; g-secretase complex; co-repressor complex; Ras/Map
Notes on components:
- RBPJ: aka RBP-Jkappa aka CBF1. Serves as a co-factor for the processed notch receptor after translocation to the nucleus to activate down-stream notch transcription. PMID: 15187023. In the nucleus, NIC (processed notch) regulates transcription through association with the DNA-binding protein RBP-J (also known as CBF1, KBF2, or CSL). The primary gene targets of RBP-J include members of the hairy and enhancer of split (HES) and hairy related transcription factor (HRT) families of basic-helix-loop-helix transcriptional repressors. In the absence of NIC, RBP-J actively represses transcription by way of recruitment of a corepressor complex.8 Nuclear translocation of NIC leads to dissociation of repressor proteins from RBP-J and formation of a coactivator complex.9-13. PMID: 15194757. RBP-J is a downstream target of the Notch pathway, a conserved signal transduction pathway that is important in development and cell fate determination (43). The intracellular domain (ICD) of activated Notch is released from the membrane through proteolytic cleavage and is translocated to the nucleus, where it is directed to target promoters through interaction with RBP-J (47, 68). RBP-J is a repressor in the ground state; its interaction with Notch ICD relieves this repression and turns on target genes. Interestingly, KSHV is not the only virus that has parasitized this pathway. Several viral transcription factors, e.g., EBNA2 and EBNA3 of Epstein-Barr virus and the 13S isoform of adenovirus E1A, are known to bind and activate target genes via RBP-J interactions (1, 22, 25, 26, 29). In all cases, the viral proteins target the same (central repressive) domain of RBP-J that is targeted by Notch, although KSHV RTA is capable of interactions with an additional region of RBP-J in vitro (33). RBP-J can bind RTA and recruit it to its cognate recognition site; when this happens, the activation function of RTA can relieve RBP-J-mediated repression and upregulate expression of the targeted gene. EMSA studies reveal that both sites A and C can bind to RBP-J; sequence inspection reveals that site A is a novel functional variant of known RBP-J recognition sites.  
References:
- Weinmaster G (1997) The ins and outs of notch signaling. Mol Cell Neurosci. PMID 9245493